BALR6 (Homo sapiens): relations recorded in Comparative Toxicogenomics Database

BALR6 is affected by bisphenol A [PMID 31601247]; fulvestrant [PMID 31601247]; permethrin [PMID 37047231].